Serotonin neuron development: shaping molecular and structural identities
Serotonin neuron development: shaping molecular and structural identities. Evan Deneris, et al. Wiley Interdiscip Rev Dev Biol. ;7(1):10.1002/wdev.301. PMC5746461, F5

Depicted regulatory interactions (arrows) at the indicated stages of life are based on germ line or conditional loss of function data for each indicated TF. Terminal effector genes are depicted in rectangles and transcription factors in ovals. 5-HT pathway genes encoding 5-HT synthesis (Tph2, Ddc, Gch1, Qdpr), reuptake, (Slc6a4, Slc22a3), vesicular transport (Slc18a2) and metabolism (Maoa, Maob) are shown in rectangles with black letters. Terminal effector genes depicted in blue letters (Gria4, Htr1a, Htr1b, Adra1b, Lpar1, Hcrtr1) encode AMPA receptor subunit GLUR4 and GPCRs required for responses to diverse synaptic inputs. Arrows indicate that deficiency of a specific TF results in complete or partial loss of gene expression of a particular target gene in some or nearly all 5-HT neurons in which the TF expressed. Red blunted line from Pet1 to Hcrtr1 indicates that loss of Pet1 leads to upregulation of Hcrtr1. Slc17a8 (VGLUT3) is a subtype-specific terminal effector of 5-HT neurons. Homeobox gene, Engrailed1, (En1) encodes a 5-HT subtype specific TF as it is expressed only in r1-derived 5-HT and non-5-HT neurons but not at more posterior hindbrain levels. Dashed line indicates that Lmx1b controls maintenance of Pet1 at fetal stage. Solid circles indicate that evidence in support of direct regulation of a TF or terminal effector gene by a particular TF was obtained by chromatin immunoprecipitation (ChIP)–PCR or ChIP sequencing. In the case of Htr1a, evidence in support of direct regulation by Pet1 was obtained with cell line reporter assays and in vitro mobility shift DNA binding assays (). Further ChIP studies may reveal PET1 occupancy at the other PET1 regulated effector genes shown in the scheme. Chromatin immunoprecipitation has not been reported for LMX1B in 5-HT neurons. Red curved arrow indicates positive autoregulation by Pet1.

Possible Homo sapiens genes, matched automatically to the figure's text: INSM1, GATA2, LMX1B, GATA3, SLC22A3, SLC18A2, SLC6A4, TPH2, DDC, GCH1, MAOB, QDPR, MAOA, EN1, HCRTR1, HTR1B, GRIA4, LPAR1, HTR1A, ADRA1B, SLC17A8
